Relations of Homo sapiens HCG20 in Comparative Toxicogenomics Database, through Pathway Commons

HCG20 is affected by S-(1,2-dichlorovinyl)-L-cysteine [PMID 35811015]; lipopolysaccharide [PMID 35811015].